HSF1 activation

Organism: Homo sapiens
Source: Reactome R-HSA-3371511; GO: cellular response to heat (GO:0034605)

Parent pathway: Cellular response to heat stress

Heat shock factor 1 (HSF1) is a transcription factor that activates gene expression in response to a variety of stresses, including heat shock, oxidative stress, as well as inflammation and infection (Shamovsky I and Nudler E 2008; Akerfelt et al. 2010; Bjork and Sistonen 2010; Anckar and Sistonen 2011).
HSF1 is constitutively present in the cell. In the absence of stress HSF1 is found in both the cytoplasm and the nucleus as an inactive monomer (Sarge KD et al. 1993; Mercier PA et al. 1999; Vujanac M et al. 2005). A physical or chemical proteotoxic stress rapidly induces HSF1 activation, which occurs through a multi?step process, involving HSF1 monomer-to-homotrimer transition, nuclear accumulation, and binding to a promoter element, called the heat shock element (HSE), which leads to the increase in the stress-inducible gene expression (Sarge KD et al. 1993; Baler R et al. 1998; Sonna LA et al. 2002; Shamovsky I and Nudler E 2008; Sakurai H and Enoki Y 2010; Herbomel G et al. 2013). Depending on the type of stress stimulus, the multiple events associated with HSF1 activation might be affected differently (Holmberg CI et al 2000; Bjork and Sistonen 2010).
References, PMID: 8455624, 21417720, 7623826, 20628411, 8631933, 20945530, 18239856, 8441385, 15702990, 23861773, 11960976, 10413683, 20945529

Steps in order:

Step 1. Dissociation of cytosolic HSF1:HSP90:HDAC6:PTGES3 upon sensing protein aggregates
Proteotoxic stress results in an accumulation of misfolded proteins which tend to form insoluble protein aggregates. Histone deacetylase 6 (HDAC6) binds to ubiquitinated protein aggregates to regulate their degradation (Boyault C et al. 2006). HDAC6 was also found to interact with HSP90 and to regulate HSP90 chaperone complex activity via deacetylation of HSP90 (Kovacs JJ et al. 2005; Boyault C et al. 2007). Binding of HDAC6 to polyubiquitinted proteins triggers the dissociation of the HDAC6:HSP90:HSF1 complex resulting in the activation of HSF1 (Boyault C et al. 2007).
In the absence of stress HSF1 is predominantly monomeric and is thought to be repressed in its inactive monomeric state by the following mechanisms:
interaction with chaperone proteins such as HSP90 (Zou J et al.1998; Guo Y et al. 2001)
intramolecular coiled-coil interactions between a hydrophobic leucine zipper domain in the carboxyl-terminus of the protein and three amino-terminal leucine zippers, which are required for homotrimerization and transcriptional activation (Rabindran SK et al. 1993; Zuo J et al. 1995)
post-translation modifications that include protein acetylation, sumoylation and phosphorylation may also contribute to HSF1 repression (Knauf U et al. 1996; Hietakangas V et al. 2003; Batista-Nascimento L et al. 2011)
Equation: HSF1:HSP90:HDAC6:VCP:PTGES3 + Ub-protein aggregates → HSF1 + 2 PTGES3 + HSP90 dimer + HDAC6:VCP:protein aggregates
Takes place in: cytosol
Catalyst: HSF1:HSP90:HDAC6:VCP:PTGES3, misfolded protein binding (active unit: HDAC6)
Where:
  HSF1:HSP90:HDAC6:VCP:PTGES3 = complex of HDAC6, HSF1, 2 PTGES3, HSP90 dimer, VCP
  HSP90 dimer = any of HSP90, HSP90 homodimer
  HSP90 = complex of 2 HSP90AA1(2-732)
  HSP90 homodimer = complex of 2 HSP90AB1(2-724)
  HDAC6:VCP:protein aggregates = complex of HDAC6, VCP, Ub-protein aggregates
References, PMID: 11583998, 8421783, 8946918, 8455624, 17785525, 21253609, 9727490, 16810319, 7623826, 12665592, 15916966
Next: step 3

Step 2. Dissociation of cytosolic HSF1:HSP90 complex
In the absence of stress HSF1 is predominantly monomeric and is thought to be repressed in its inactive monomeric state by the following mechanisms:
interaction with chaperone proteins such as HSP90 (Zou J et al.1998; Guo Y et al. 2001)
intramolecular coiled-coil interactions between a hydrophobic leucine zipper domain in the carboxyl-terminus of the protein and three amino-terminal leucine zippers, which are required for homotrimerization and transcriptional activation (Rabindran SK et al. 1993; Zuo J et al. 1995)
post-translation modifications that include protein acetylation, sumoylation and phosphorylation may also contribute to HSF1 repression (Knauf U et al. 1996; Hietakangas V et al. 2003; Batista-Nascimento L et al. 2011)
The accumulation of misfolded proteins upon proteotoxic stresses leads to the release of HSF1 from the HSP90-containing multichaperone complex and results in HSF1 self-association to form homotrimers (Baler R et al. 1993). There is also evidence showing that HDAC6 senses the accumulation of misfolded, ubiquitinated protein aggregates in cells and induces dissociation of a repressive HDAC6:HSF1:HSP90 complex and subsequent HSF1 activation (Boyault C et al. 2007).
Equation: HSF1:HSP90:PTGES3 → HSF1 + 2 PTGES3 + HSP90 dimer
Takes place in: cytosol
Where:
  HSF1:HSP90:PTGES3 = complex of HSF1, 2 PTGES3, HSP90 dimer
References, PMID: 11583998, 8421783, 8946918, 8455624, 17785525, 9727490, 21253609, 7623826, 12665592
Next: step 3

Step 3. Trimerization of cytosolic HSF1
Accumulation of non-native or misfolded proteins upon cellular stress is believed to release monomeric HSF1 from chaperon regulatory proteins (Guo Y et al. 2001). The released HSF1 monomer is rapidly converted to a homotrimer (Baler R et al. 1993; Herbomel G et al 2013). Upon trimerization HSF1 undergoes significant conformational changes resulting in an assembly of a stable triple-stranded alpha-helical coiled-coil structure with the amino-terminal hydrophobic domains from individual monomeric units (Rabindran SK et al. 1993; Zuo J et al. 1994, 1995; Neef DW et al. 2013). Biochemical and structural analysis strongly suggest that the monomer-to-trimer transition is tightly regulated at several interdependent levels. Thus, HSPs and cofactors bind HSF1 monomers preventing trimerization (Zou J et al.1998; Guo Y et al. 2001). In addition, leucine zippers (LZ) in the trimerization domain (LZ1-LZ3) are thought to retain HSF1 in its inactive monomeric form by intramolecular coiled-coil interactions with LZ4 in the carboxyl-terminus of HSF1, while LZ interactions between trimerization domains of individual monomeric units facilitate homotrimerization (Rabindran SK et al. 1993; Zuo J et al. 1994, 1995; Neef DW et al. 2013). HSF1 flexible linker region between DNA binding domain and first LZ of the trimerization domain was also found to modulate the monomer-trimer equilibrium (Liu PCC and Thiele DJ 1999). Furthermore, intermolecular disulfide bonds between cysteine residues 36 and 103 were reported to stabilize HSF1 trimer, while intramolecular disulfide crosslink inhibited HSF1 oligomerization (Lu M et al. 2008, 2009). Moreover, redox regulatory mechanisms were shown to regulate thiol-disulfide exchange and the conformation and activity of mammalian HSF1 in response to stress (Manalo DJ et al. 2002; Ahn SG and Thiele DJ 2003).
A ribonucleoprotein complex containing translation elongation factor EEF1A1 (eEF1A) and a long non-coding RNA, HSR1 (heat shock RNA-1) was shown to mediate trimerization of HSF1 (Shamovsky I et al. 2006).
Equation: 3 HSF1 → HSF1 trimer
Takes place in: cytosol
Activated by: EEF1A1
Where:
  HSF1 trimer = complex of 3 hC36,103-HSF1
  hC36,103-HSF1: with L-cystine (cross-link) at 103, L-cystine (cross-link) at 36
References, PMID: 11583998, 8455624, 7935471, 7623826, 23733891, 12600944, 8421783, 16554823, 19338268, 23861773, 9727490, 18457423, 10358080, 11851405
Next: step 4

Step 4. HSF1 trimer translocates to the nucleus
There is no consensus on whether inactive HSF1 monomers localize in the nucleus or in the cytosol (Sarge KD et al. 1993; Zuo J et al. 1995; Mercier PA et al. 1999; Vujanac M et al. 2005). Moreover, inactive HSF1 was reported to constitutively shuttle between the nucleus and the cytoplasm in mammalian cells (Vujanac M et al. 2005). However, active HSF1 trimers were shown to rapidly accumulate in the nucleus where they bind to heat shock elements (HSE) present within promoters of hsp genes (Wang Y and Morgan WD 1994; Herbomel G et al. 2013).
Heat shock response in human and monkey cells (but not rodent cells) is also associated with the stress-induced relocalization of HSF1 within the nucleus not only on hsp gene promoters but also into specific subnuclear organelles termed nuclear stress bodies (nSBs, also known as HSF1 granules) (Sarge KD et a. 1993; Cotto JJ et al. 1997; Jolly C et al. 1999). nSBs are rarely detectable in unstressed cells but their number drastically increases after heat shock. Formation of nSBs is initiated by the interaction between HSF1 and pericentric tandem repeats of satellite III sequences on chromosome 9, where sat III repeats are transcribed by RNA polymerase II in an HSF1-dependent manner. (Jolly C et al. 2002, 2004). HSF1 can also bind to DNA regions enriched in sat II and sat III repeated sequences detected on other human chromosomes (Eymery A et al. 2010). The functional relevance of HSF1 granules and their transcripts remains an open question.
Equation: HSF1 trimer [cytosol] → HSF1 trimer [nucleoplasm]
Inhibited by: YWHAE dimer [cytosol]
Where:
  YWHAE dimer = complex of 2 YWHAE
References, PMID: 8455624, 8065924, 8441385, 15702990, 23861773, 20152833, 10359787, 11877455, 14699086, 7623826, 9359875, 10413683
Next: step 7

Step 5. Dissociation of HSF1:HSP90 complex in the nucleus
The inactive HSF1 was reported to constitutively shuttle between the nucleus and the cytoplasm in mammalian cells (Vujanac M et al. 2005). There is no consensus on whether inactive HSF1 monomers localize in the nucleus or in the cytosol (Sarge KD et al. 1993; Zuo J et al. 1995; Mercier PA et al. 1999; Vujanac M et al. 2005). This event shows stress-induced activation of HSF1 in the nucleus.
In the absence of stress HSF1 is predominantly monomeric and is thought to be repressed in its inactive monomeric state by the following mechanisms:
interaction with chaperone proteins such as HSP90 (Zou J et al.1998; Guo Y et al. 2001)
intramolecular coiled-coil interactions between a hydrophobic leucine zipper domain in the carboxyl-terminus of the protein and three amino-terminal leucine zippers, which are required for homotrimerization and transcriptional activation (Rabindran SK et al. 1993; Zuo J et al. 1995)
post-translation modifications that include protein acetylation, sumoylation and phosphorylation may also contribute to HSF1 repression (Knauf U et al. 1996; Hietakangas V et al. 2003; Batista-Nascimento L et al. 2011)
The accumulation of misfolded proteins upon proteotoxic stresses leads to the release of HSF1 from the HSP90-containing multichaperone complex and results in HSF1 self-association to form homotrimers (Baler R et al. 1993).
Equation: HSF1:HSP90:PTGES3 → HSP90:HSP90 + HSF1 + 2 PTGES3
Takes place in: nucleoplasm
Where:
  HSP90:HSP90 = any of HSP90, HSP90 homodimer
References, PMID: 11583998, 8421783, 8946918, 8455624, 8441385, 15702990, 9727490, 21253609, 7623826, 10413683, 12665592
Next: step 6

Step 6. Trimerization of HSF1 in the nucleus
Accumulation of non-native or misfolded proteins upon cellular stress is believed to release monomeric HSF1 from chaperon regulatory proteins (Guo Y et al. 2001). The released HSF1 monomer is rapidly converted to a homotrimer (Baler R et al. 1993; Herbomel G et al 2013). Upon trimerization HSF1 undergoes significant conformational changes resulting in an assembly of a stable triple-stranded alpha-helical coiled-coil structure with the amino-terminal hydrophobic domains from individual monomeric units (Rabindran SK et al. 1993; Zuo J et al. 1994, 1995; Neef DW et al. 2013). Biochemical and structural analysis strongly suggest that the monomer-to-trimer transition is tightly regulated at several interdependent levels. Thus, HSPs and cofactors bind HSF1 monomers preventing trimerization (Zou J et al.1998; Guo Y et al. 2001). In addition, leucine zippers (LZ) in the trimerization domain (LZ1-LZ3) are thought to retain HSF1 in its inactive monomeric form by intramolecular coiled-coil interactions with LZ4 in the carboxyl-terminus of HSF1, while LZ interactions between trimerization domains of individual monomeric units facilitate homotrimerization (Rabindran SK et al. 1993; Zuo J et al. 1994, 1995; Neef DW et al. 2013). HSF1 flexible linker region between DNA binding domain and first LZ of the trimerization domain was also found to modulate the monomer-trimer equilibrium (Liu PCC and Thiele DJ 1999). Furthermore, intermolecular disulfide bonds between cysteine residues 36 and 103 were reported to stabilize HSF1 trimer, while intramolecular disulfide crosslink inhibited HSF1 oligomerization (Lu M et al. 2008, 2009). Moreover, redox regulatory mechanisms were shown to regulate thiol-disulfide exchange and the conformation and activity of mammalian HSF1 in response to stress (Manalo DJ et al. 2002; Ahn SG and Thiele DJ 2003).
A ribonucleoprotein complex containing translation elongation factor EEF1A1 (eEF1A) and a long non-coding RNA, HSR1 (heat shock RNA-1) was shown to mediate trimerization of HSF1 (Shamovsky I et al. 2006).
Equation: 3 HSF1 → HSF1 trimer
Takes place in: nucleoplasm
References, PMID: 11583998, 8455624, 7935471, 7623826, 23733891, 12600944, 8421783, 16554823, 19338268, 23861773, 9727490, 18457423, 10358080, 11851405
Next: step 7
Leads on, in another pathway, to: RPA1 binds HSF1 (in Regulation of HSF1-mediated heat shock response)

Step 7. HSF1 trimer binds HSE on the target gene
Stress-induced HSF1 trimerization results in the increased affinity of HSF1 for the heat shock elements (HSE) usually located within promoters of HSF1 target genes (Sarge KD et al. 1993; Wang Y and Morgan WD 1994; Herbomel G et al. 2013). HSEs are highly conserved and consist of contiguous inverted repeats of pentameric sequence nGAAn (i.e., nGAAnnTTCnnGAAn) (Abravaya K et al. 1991; Sarge KD et al. 1993; Cunniff NFA & Morgan WD 1993). The promoters of HSF target genes can contain more than one HSE, suggesting that the HSF1-HSE interaction may occur in cooperative manner when the binding of HSF trimer to HSE facilitates binding of the next HSF1 trimer (Wang Y and Morgan WD 1994).
Replication protein A (RPA), which is involved in DNA metabolism, was shown to support transcription factor access to nucleosomal DNA as a scaffold for HSF1 and a histone chaperone, FACT (Fujimoto M et al. 2012).
Mutagenesis analysis revealed that DNA binding domain of human HSF1 is required for HSF1 binding to HSE and for nuclear stress bodies (nSBs) formation (Westerheide SD et al. 2009; Herbomel G et al. 2013).
While HSF1 can bind to promoters of many genes targets with or without inducing their transcription, it is best known for stress-induced regulatory functions on certain chaperone genes, such as HSPA1A/HSP70, HSPC/HSP90, HSPB1/HSP27, and DNAJB1/HSP40 (Mosser DD et al. 1988; Trinklein ND et al. 2004a,b; Page TG et al. 2006). At the same time, however, the constitutive expression of hsp70, hsp60, BiP/GRP78, and hsp27 in cultured embryonic murine cells was unaffected by the disruption of the hsf1 gene (McMillan et al. 1998). This is additionally supported by findings that the production of HSP70 was not induced after transfection of HSF1 into human epidermoid A431 cells despite the fact that HSF1 was found to bind HSE on hsp70 gene. While HSP70 production was not altered in unstressed cells, the treatment with phorbol 12-myristate 13-acetate (PMA) increased the HSP70 level in A431 cells and reached even higher expression level in HSF1-transfected A431 cells (Ding XZ et al. 1997). Thus, HSF1 is required for stress-induced upregulation of hsp genes while may not be involved in their basal expression (as was shown in higher eukaryotes).
Equation: HSF1 trimer + HSF1 target gene → HSF1 trimer:target gene
Takes place in: nucleoplasm
Activated by: RPA heterotrimer
Inhibited by: HSBP1 hexamer
Where:
  HSF1 target gene = any of COL4A6 gene, CRYBA4 gene, DEDD2 gene, DNAJB1 gene, DNAJB6 gene, FKBP4 gene, GML gene, HSBP1 gene (HSPB1), HSBP2 gene, HSBP2 gene (HSPB2), HSPA1 gene, HSPA6 gene, HSPH1 gene, MRPL18 gene, RLN1 gene, SERPINH1 gene, TNFRSF21 gene, UBB gene, HSPA1L gene
  HSPA1 gene = any of HSPA1A gene, HSPA1B gene, HSPA1B gene (HSPA1A)
  HSPA1L gene = any of HSPA1L gene
  HSF1 trimer:target gene = complex of HSF1 trimer, HSF1 target gene
  HSBP1 hexamer = complex of 2 HSBP1 trimer
  HSBP1 trimer = complex of 3 HSBP1
  RPA heterotrimer = complex of RPA2, RPA1, RPA3
References, PMID: 8065924, 17216044, 9011567, 22940245, 19229036, 8441385, 8463341, 23861773, 1936996, 14668476, 15270074, 9516453, 3211126
Leads on, in another pathway, to: HSF1-mediated gene expression (in HSF1-dependent transactivation)

Members (32): COL4A6, CRYBA4, DEDD2, DNAJB1, DNAJB6, EEF1A1, FKBP4, GML, HDAC6, HSBP1, HSBP2, HSF1, HSP90AA1, HSP90AB1, HSPA1A, HSPA1B, HSPA1L, HSPA6, HSPB1, HSPB2, HSPH1, MRPL18, PTGES3, RLN1, RPA1, RPA2, RPA3, SERPINH1, TNFRSF21, UBB, VCP, YWHAE